Glycerolipid metabolism in Methanosarcina acetivorans C2A
Subsystem of OptFlux repository model iVS941, a genome-scale metabolic model of Methanosarcina acetivorans C2A. It holds 2 reactions and 2 genes.
The model file names no subsystems; reactions are grouped by the subsystem or pathway that their identifiers have in BiGG, VMH, KEGG or MetaCyc, so a group may be only a fragment of its pathway.

1. TP glycerone phosphotransferase
   ATP + Dihydroxyacetone <=> ADP + Dihydroxyacetone phosphate  (cytosol)
   Genes: MA_RS00695

2. UDPglucose 1 2 diacylglycerol 3 D glucosyltransferase
   UDPglucose + 1 2 Diacyl sn glycerol <=> UDP + 3 D Glucosyl 1 2 diacylglycerol  (cytosol)
   Genes: MA_RS06155

Genes: MA_RS00695, MA_RS06155